Caption: Illustrates various plant-derived bioactive compounds that act as natural kinase inhibitors, targeting key signaling receptors and pathways implicated in lung cancer development and progression. These pathways include NF-κB/MAPK, JAK/STAT, MEK/ERK, mTOR/CDK, EGFR/HER2, and RTKs (Receptor Tyrosine Kinases). Compounds such as Curcumin, Resveratrol, Quercetin, Berberine, Withaferin, Genistein, Apigenin, Capsaicin, and many others inhibit specific kinases, leading to multiple anticancer effects. These include induction of apoptosis, inhibition of cell proliferation, suppression of angiogenesis and metastasis, and reduction of inflammation and oxidative stress. Their multitargeted action positions them as promising complementary agents in cancer therapy, particularly for overcoming resistance to conventional kinase inhibitors. Created in https://BioRender.com Abbreviations: EGFR, epidermal growth factor receptor; ERK, extracellular signal-regulated kinase; HER2, human epidermal growth factor receptor 2; JAK, Janus kinase; MAPK, mitogen-activated protein kinase; MEK, mitogen-activated protein kinase; STAT, signal transducer and activator of transcription; mTOR, mechanistic target of rapamycin
Paper: Natural products as kinase inhibitors in lung cancer: molecular mechanisms, therapeutic potential, and clinical trials. Adil Farooq Wali, et al. Front Pharmacol. 2026 Feb 25;17(NA). PMC12975763, F7
Pathway figure: Illustrates various plant-derived bioactive compounds that act as natural kinase inhibitors, targeting key signaling receptors and pathways implicated in lung cancer development and progression
